Regulators of MC4R trafficking
The role of accessory proteins and co‐factors in regulation of melanocortin‐4 receptor signalling: An update. Aqfan Jamaluddin, et al. J Neuroendocrinol. 2026 Mar 16;38(3). PMC12989912, F2

Regulators of MC4R trafficking. In neurons, MC4R localisation at primary cilia is crucial for its function. In addition to its role in modulating MC4R signalling, MRAP2 is required for MC4R ciliary localisation. MC4R desensitisation and removal from cilia is regulated by β‐arrestin and ubiquitination, and the latter pathway may involve MGRN1‐ATRN. DENND1B has been shown to regulate MC4R internalisation most likely by a clathrin and AP2‐dependent pathway

Automatic matches of the figure's words to Homo sapiens gene names (unchecked): MC4R, MRAP2, MGRN1, ATRN, RAB35, DENND1B
Automatic matches of the figure's words to Mus musculus gene names (unchecked): Mc4r, Mrap2, Mgrn1, Atrn, Rab35, Dennd1b
